Pathway figure: Proposed schematic representation of how amino acids metabolism and immune-modulation occur in crustaceans
Paper: Modulation of Crustacean Innate Immune Response by Amino Acids and Their Metabolites: Inferences From Other Species. Zishu Huang, et al. Front Immunol. 2020;11:574721. PMC7674553, F1

Caption: Proposed schematic representation of how amino acids metabolism and immune-modulation occur in crustaceans. Nitric oxide (NO) is generated from arginine (Arg) by the action of nitric oxide synthase (NOS), which counteracts pathogen-induced oxidative stress and promote immune response. Polyamines, as downstream products of Arg metabolism, promote immune response, while arginine kinase (AK) can catalyze the conversion of Arg to arginine phosphate, which can be coopted to promote replication of white spot syndrome virus (WSSV). Tryptophan (Trp) and its metabolite melatonin can activate the antioxidant system (ADS) and promote the expression of immune proteins as well as counteract oxidative stress. Melatonin also promotes the repair of oxidative stress induced organelle damage. Trp could also suppress inflammatory response through the kynurenine pathway. Some amino acids such as Met, Cys, Pro, Gly, etc., have direct antioxidant activity due to their chemical properties. IDO, Indoleamine‐2,3‐dioxygenase; ARG, Arginase; Met, methionine; Cys, cysteine; Pro, proline; Gly, glycine.
